Pathway: N-acetylneuraminate degradation
Organism: Listeria monocytogenes serotype 4b (strain CLIP80459)

Class: Amino-sugar metabolism

Sub-pathway: D-fructose 6-phosphate from N-acetylneuraminate
Step 3 of 5: N-acetylmannosamine-6-phosphate 2-epimerase, gene nanE (Lm4b_02774), UniProt C1L0D5, EC 5.1.3.9
  an N-acyl-D-mannosamine 6-phosphate => an N-acyl-D-glucosamine 6-phosphate [RHEA:23932]
  aldehydo-N-acetyl-D-mannosamine 6-phosphate => N-acetyl-D-glucosamine 6-phosphate [RHEA:25257]
  Function: Epimerase involved in the degradation of sialic acid. Converts N-acetylmannosamine-6-phosphate (ManNAc-6-P) to N-acetylglucosamine-6-phosphate (GlcNAc-6-P).
  Evidence for the pathway: by sequence model
Step 5 of 5: Glucosamine-6-phosphate deaminase, gene nagB (Lm4b_00977), UniProt C1L1M8, EC 3.5.99.6
  alpha-D-glucosamine 6-phosphate + H2O = beta-D-fructose 6-phosphate + NH4(+) [RHEA:12172]
  Function: Catalyzes the reversible isomerization-deamination of glucosamine 6-phosphate (GlcN6P) to form fructose 6-phosphate (Fru6P) and ammonium ion.
  Evidence for the pathway: by sequence model
